A KEGG ortholog group

Reactions catalysed:
3 S-Adenosyl-L-methionine <=> 3 5'-Methylthioadenosine + Nicotianamine (R00075)

Pathways:
Cysteine and methionine metabolism (map00270)
Biosynthesis of various plant secondary metabolites (map00999)
Metabolic pathways (map01100)
Biosynthesis of secondary metabolites (map01110)

Modules:
Mugineic acid biosynthesis, methionine => 3-epihydroxymugineic acid (M00953)

Functional classification:
Enzymes > 2. Transferases > 2.5  Transferring alkyl or aryl groups, other than methyl groups > 2.5.1  Transferring alkyl or aryl groups, other than methyl groups (only sub-subclass identified to date) > 2.5.1.43  this ortholog

The ortholog described above: nicotianamine synthase
KEGG ortholog K05953
Symbol: NAS
EC: 2.5.1.43

Genes in model organisms:
Arabidopsis thaliana (thale cress): NAS3, NAS4, NAS1, NAS2
Oryza sativa japonica (Japanese rice): NAS2, NAS1, NAS3

Cross-references:
GO: 0030410

References:
Ling HQ et al. Map-based cloning of chloronerva, a gene involved in iron uptake of higher plants encoding nicotianamine synthase. Proc Natl Acad Sci U S A 96:7098-103 (1999) doi:10.1073/pnas.96.12.7098
Inoue H et al. Three rice nicotianamine synthase genes, OsNAS1, OsNAS2, and OsNAS3 are expressed in cells involved in long-distance transport of iron and differentially regulated by iron. Plant J 36:366-81 (2003) doi:10.1046/j.1365-313x.2003.01878.x
